Organism: Pseudomonas aeruginosa PAO1
Location: Cytoplasmic

Protein: conserved hypothetical protein (PA1295); also called ycgL